an adenosine in tRNA (cpd41881) in ModelSEED biochemistry

Formed in:
- O2 + 2-Oxoglutarate + an N(1)-methyladenosine in tRNA <=> CO2 + Succinate + Formaldehyde + an adenosine in tRNA (rxn53727)
Consumed in:
- S-Adenosyl-L-methionine + an adenosine in tRNA <=> S-Adenosyl-homocysteine + H+ + an N(6)-methyladenosine in tRNA (rxn49094)
- S-Adenosyl-L-methionine + an adenosine in tRNA <=> S-Adenosyl-homocysteine + H+ + an N(1)-methyladenosine in tRNA (rxn52751)